MNXR169803: beta-galactoside alpha-(2,6)-sialyltransferase

Reaction: CMP + an N-acetyl-alpha-neuraminyl-(2->6)-beta-D-galactosyl derivative = CMP-N-acetyl-beta-neuraminate + a beta-D-galactoside
Not balanced or not checked.
EC numbers: 2.4.3.1 (beta-galactoside alpha-(2,6)-sialyltransferase)

The same reaction in each source database:
- Rhea 52104: a beta-D-galactoside + CMP-N-acetyl-beta-neuraminate = an N-acetyl-alpha-neuraminyl-(2->6)-beta-D-galactosyl derivative + CMP + H(+)
